EC 1.1.1.219: dihydroflavonol 4-reductase (BRENDA) (part 5 of 5)
Reaction: a (2R,3S,4S)-leucoanthocyanidin + NADP+ = a (2R,3R)-dihydroflavonol + NADPH + H+

pH Optimum:
- 7 assay at; Ginkgo biloba [Hua 2013]

References:
[Hua 2013] Hua, C.; Linling, L.; Shuiyuan, C.; Fuliang, C.; Feng, X.; Honghui, Y.; Conghua, W. Molecular cloning and characterization of three genes encoding dihydroflavonol-4-reductase from Ginkgo biloba in anthocyanin biosynthetic pathway (2013), PLoS ONE, 8, e72017.